Progressive encephalopathy with amyotrophy and optic atrophy
KEGG disease H02820
Category: Nervous system disease

Progressive encephalopathy with amyotrophy and optic atrophy (PEAMO) is an early-onset and progressive neurodegenerative encephalopathy with distal spinal muscular atrophy. Mutations in TBCE gene, encoding one of the five tubulin-specific chaperones involved in tubulin folding and polymerization, have been reported from unrelated families.

Genes
- TBCE (tubulin folding cofactor E)

Classification
- Human diseases in ICD-11 classification > 08 Diseases of the nervous system > Movement disorders > 8A0Y  Other specified movement disorders

Cross-references
- ICD-11: 8A0Y
- OMIM: 617207

References
- Sferra A et al. TBCE Mutations Cause Early-Onset Progressive Encephalopathy with Distal Spinal Muscular Atrophy. Am J Hum Genet 99:974-983 (2016) doi:10.1016/j.ajhg.2016.08.006
